# MCM2 (minichromosome maintenance complex component 2)

Organism: Homo sapiens
Source: PhosphoSitePlus regulatory sites

Modified sites with a known effect (8):
- S5 phosphorylation: ___MAESsESFTMAS | function: intracellular localization | note: promotes Mcm2 loading onto chromatin | PMID 19647517
- S13 phosphorylation: ESFTMASsPAQRRRG | function: molecular association, regulation | process: chromatin organization, altered | other binding: DNA (induced) | note: MMCM2 phosphorylated forms are differentially bound to chromatin. | PMID 16446360
- S27 phosphorylation: GNDPLTSsPGRSSRR | function: activity, induced; molecular association, regulation | process: cell cycle regulation; chromatin organization, altered | other binding: DNA (effect not reported); DNA (induced) | note: MMCM2 phosphorylated forms are differentially bound to chromatin. ; regulates ATPase activity in vitro | PMID 16446360; 16899510
- S40 phosphorylation: RRTDALTsSPGRDLP | function: molecular association, regulation; enzymatic activity, induced | process: cell cycle regulation; carcinogenesis, induced; chromatin organization, altered; apoptosis, inhibited; cell growth, altered | other binding: DNA (induced) | note: loss of CDC7 induce senescence in liver cancer cells | PMID 16446360; 17062569; 25843623; 28273463; 31578521
- S41 phosphorylation: RTDALTSsPGRDLPP | function: activity, induced; molecular association, regulation | process: cell cycle regulation; chromatin organization, altered | other binding: DNA (effect not reported); DNA (induced) | note: MMCM2 phosphorylated forms are differentially bound to chromatin. ; regulates ATPase activity in vitro | PMID 16446360; 16899510
- S53 phosphorylation: LPPFEDEsEGLLGTE | domain MCM2_N | function: molecular association, regulation; enzymatic activity, induced | process: cell cycle regulation; carcinogenesis, induced; chromatin organization, altered; apoptosis, inhibited; cell growth, altered | other binding: DNA (induced) | note: loss of CDC7 induce senescence in liver cancer cells | PMID 16446360; 17062569; 25412417; 25843623; 26921250; 28273463; 31578521
- S108 phosphorylation: DVEELTAsQREAAER | domain MCM2_N | function: molecular association, regulation; phosphorylation | process: cell cycle regulation; carcinogenesis, induced; cell growth, induced; chromatin organization, altered | protein binding: FANCD2 (induced); FANCM (induced); SIRT1 (induced) | other binding: DNA (induced) | PMID 16446360; 23993743; 31067464; 31776133; 35524559; 36082941
- S139 phosphorylation: RRGLLYDsDEEDEER | domain MCM2_N | function: activity, induced; molecular association, regulation | process: cell cycle regulation; chromatin organization, altered | protein binding: SIRT1 (induced) | other binding: DNA (effect not reported); DNA (induced) | PMID 16446360; 16899510; 19111665; 35524559

Protein type: DNA-binding; EC 3.6.4.12
UniProt: P49736
